ATR and Chk1 Suppress a Caspase-3–Dependent Apoptotic Response Following DNA Replication Stress
ATR and Chk1 Suppress a Caspase-3–Dependent Apoptotic Response Following DNA Replication Stress. Katie Myers, et al. PLoS Genet. 2009 Jan;5(1):e1000324. PMC2607051, Figure 7

Replication stress developing as a result of DSB formation or processing triggers the ATR/Chk1 protein kinase cascade that suppresses an ATM- and ATR-dependent cleavage of caspase 2 and cell death (left, from ). Replication stress triggered by DNA replication inhibitors also triggers the ATR/Chk1 protein kinase cascade that suppresses an apoptotic pathway (right). In Chk1 depleted cells treated with replication inhibitors RPA foci accumulate, caspase 3 is activated, and apoptosis follows. Once this apoptotic response is triggered in the absence of Chk1 or ATR, it does not require ATM or ATR function, unlike the response to IR. The formation of RPA foci and apoptosis are dependent upon Cdc45 function and are modulated by p21 ,.

Candidate Homo sapiens genes, from OCR of the figure and alias matching: RPA2, ATM, ATR, RPA1, RPA3, CDC45, CHEK1
